MNXR200025: reaction in the MetaNetX namespace

Reaction: 13,14-dihydro-15-oxo-PGF2alpha (MNXM13996) = 11beta-prostaglandin F2 (MNXM740328)
Mass and charge balanced.

The same reaction in each source database:
- MetaCyc RXN-23403: 11-epi-prostaglandin F2alpha => 15-dehydro-13,14-dihydro-prostaglandin F2alpha
